# Artemisia capillaris flower (JP18)
KEGG drug D06682

[Properties]
- Source: Artemisia capillaris,  Artemisia scoparia, Artemisia frigida, Artemisia sacrorum, Artemisia
- Component: 6,7-Dimethoxycoumarin, Esculetin, Capillarisin, Capillin, Butanoic acid, Hexanoic acid, Heptanoic acid, Octanoic acid, Nonanoic acid, Decanoic acid, Undecanoic acid, Lauric acid, Tridecanoic acid, Tetradecanoic acid, Pentadecanoic acid, Palmitic acid, Stearic acid, Oleic acid, Linoleate, Dehydrofalcarinol, Dehydrofalcarinone, Norcapillene, Capillene, Azulene, 5-Phenyl-1,3-pentadiyne, Phenol, o-Cresol, o-Ethylphenol, 1-(2'-Methoxyphenyl)-2,4-hexadiyne, Metacresol, p-Cresol, p-Ethylphenol, Eugenol, Methyleugenol, 3,5-Dimethoxyallylbenzene, Capillanol, Capillone, 4'-Methylcapillarisin, 7-Methylcapillarisin, 6-Dimthoxy-4'-methylcapillarisin, 6-Demethoxycapillarisin, Scopoletin, Scopalone, Capillarin, Genkwanin, Cirsimaritin, Cirsilineol, Arcapillin, Rhamnocitrin, Eupatolitin, Myrcene, Terpinolene, alpha-Terpinene, gamma-Terpinene, Sabinene, alpha-Pinene, beta-Pinene, Comphene, (-)-alpha-Terpineol, 1,8-Cineole, p-Cymene, Acetylborneol, beta-Bisabolene, beta-Elemene, alpha-Humulene, beta-Caryophyllene, alpha-Bergamotene, beta-Gurjunene, alpha-Copaene, Capillartemisin A, Capillartemisin B

[Efficacy]
- Anti-inflammatory, Antipyretic, Choleretic, Diuretic

[Classification]
- Therapeutic category of drugs in Japan > 5  Crude drugs and Chinese medicine formulations > 51  Crude drugs > 510  Crude drugs > 5100  Crude drugs
- Risk category of Japanese OTC drugs > Second-class OTC drugs > Crude drugs > Artemisia capillaris
- Risk category of Japanese OTC drugs > Second-class OTC drugs > Crude drugs > Artemisia capillaris flower
- Risk category of Japanese OTC drugs > Third-class OTC drugs > Crude drugs > Artemisia capillaris
- Risk category of Japanese OTC drugs > Third-class OTC drugs > Crude drugs > Artemisia capillaris flower
- Traditional Chinese Medicine in Japan > Crude drugs > Drugs for dampness > Diuretic drugs
- Crude drugs > Dicot plants: asterids > Asteraceae (daisy family)
- Drugs listed in the Japanese Pharmacopoeia > Crude drugs

[Comment]
- Asteraceae (daisy family) Artemisia capillaris flower
- Others: Asteraceae (daisy family) Artemisia young stem and leaf
- Major component: Capillarisin
- Therapeutic category: 5100
- Product: D06682<JP>

[Cross-references]
- PubChem: 47208333
